# 26S proteasome regulatory subunit N6
KEGG ortholog K03036
Symbol: PSMD11, RPN6

Pathways:
Proteasome (map03050)
Alzheimer disease (map05010)
Parkinson disease (map05012)
Amyotrophic lateral sclerosis (map05014)
Huntington disease (map05016)
Spinocerebellar ataxia (map05017)
Prion disease (map05020)
Pathways of neurodegeneration - multiple diseases (map05022)
Epstein-Barr virus infection (map05169)

Functional classification:
KEGG Orthology (KO) > Brite Hierarchies > Protein families: genetic information processing > Proteasome
Proteasome > Eukaryotic proteasome > Regulatory particles > PA700 (19S proteasome) > non-ATPase subunits

Genes in model organisms:
Homo sapiens (human): PSMD11
Mus musculus (house mouse): Psmd11
Drosophila melanogaster (fruit fly): Rpn6
Caenorhabditis elegans (nematode): rpn-6.1, rpn-6.2
Saccharomyces cerevisiae (budding yeast): RPN6
Arabidopsis thaliana (thale cress): ATS9
Rattus norvegicus (rat): Psmd11
Danio rerio (zebrafish): psmd11b, psmd11a
Schizosaccharomyces pombe (fission yeast): rpn6
Oryza sativa japonica (Japanese rice): 4335951

References:
Santamaria PG et al. Rpn6p, a proteasome subunit from Saccharomyces cerevisiae, is essential for the assembly and activity of the 26 S proteasome. J Biol Chem 278:6687-95 (2003) doi:10.1074/jbc.M209420200
Saito A et al. cDNA cloning and functional analysis of p44.5 and p55, two regulatory subunits of the 26S proteasome. Gene 203:241-50 (1997) PMID:9426256
